Organism: Homo sapiens
Source: CORUM
Cell line: HEK 293T cells
Purification: anti tag coimmunoprecipitation
Reference: PMID 23918399

Subunits (2):
- PACSIN2 (protein kinase C and casein kinase substrate in neurons 2): Protein kinase C and casein kinase substrate in neurons protein 2
- PICK1 (protein interacting with PRKCA 1): PRKCA-binding protein

Complex: PACSIN2-PICK1 complex
PICK1 is a phosphorylation-regulated partner for PACSIN2 and that their interaction is required for cerebellar long-term depression (LTD).
Functions: long-term synaptic depression
